Pathway: XMP biosynthesis via salvage pathway
Organism: Escherichia coli O8 (strain IAI1)

Class: Purine metabolism

Sub-pathway: XMP from xanthine
Step 1 of 1: Xanthine-guanine phosphoribosyltransferase, gene gpt (ECIAI1_0277), UniProt B7M267, EC 2.4.2.-, 2.4.2.22
  guanine + 5-phospho-alpha-D-ribose 1-diphosphate => GMP + diphosphate [RHEA:25424]
  xanthine + 5-phospho-alpha-D-ribose 1-diphosphate => XMP + diphosphate [RHEA:10800]
  hypoxanthine + 5-phospho-alpha-D-ribose 1-diphosphate => IMP + diphosphate [RHEA:17973]
  Cofactors: Mg(2+)
  Location: Cell inner membrane; Peripheral membrane protein
  Evidence for the pathway: by sequence model
